MNXR172311: glutamyl aminopeptidase

Reaction: Glu-p-nitroanilide + H2O = 4-nitroaniline + glutamate
Not balanced or not checked.
Compounds:
- Glu-p-nitroanilide (MNXM1099758; sabiorkM:30252)
- H2O (WATER; mnx:WATER), H2O, charge 0, SMILES [H]O[H]
- 4-nitroaniline (MNXM2087; chebi:17064), C6H6N2O2, charge 0, SMILES NC1=CC=C([N+](=O)[O-])C=C1
- glutamate (MNXM741172; chebi:14321), C5H8NO4, charge -1, SMILES [NH3+]C(CCC(=O)[O-])C(=O)[O-]
EC numbers: 3.4.11; 3.4.11.7 (glutamyl aminopeptidase)

The same reaction in each source database:
- SABIO-RK 14447: H2O + Glu-p-nitroanilide = Glutamate + 4-Nitroaniline
